Regulon: LexA regulon
Species: Lactobacillus rhamnosus GG
Database: RegPrecise 3
Biological process: SOS response
Effector: DNA damage
Regulator family: LexA
Regulator locus tag: LGG_00717
Regulog: LexA - Lactobacillaceae
Regulator type: Transcription factor
Regulation mode: repressor
Size: 14 genes in 9 operons
Method: comparative genomics reconstruction; positions are relative to the first gene's start codon

Regulated operons:
Operon uvrC
  Site: GCGAACATTTGTTTTA at -29 (score 4.9)
  uvrC (LGG_01358): Nuclease subunit of the excinuclease complex
Operon parE-parC
  Site: ACGAACACACATTCGA at -179 (score 4.5)
  parE (LGG_01419): Topoisomerase IV subunit B (EC 5.99.1.-)
  parC (LGG_01420): Topoisomerase IV subunit A (EC 5.99.1.-)
Operon LJ1544
  Sites: TTGAACACATGTTCGT at -53 (score 4.5); ACAAACAAACGTTCGG at -26 (score 4.9)
  LJ1544 (LGG_01676): hypothetical protein
Operon lexA
  Site: GCAAACGTCCGTTCGT at -60 (score 4.7)
  lexA (LGG_00717): SOS-response regulator and protease LexA, LexA family (EC 3.4.21.88)
Operon xerC
  Site: GAAAACATATGTTCGA at -27 (score 5.1)
  xerC (LGG_01425): Site-specific DNA-tyrosine recombinase, XerC
Operon umuC-LVIS_2094
  Site: GCAAACATACGTTCGT at -40 (score 5.2)
  umuC (LGG_01010): UV-damage repair protein
  LVIS_2094 (LGG_01009): Conserved hypothetical protein
Operon recA
  Site: ACAAACGCGTGTTCGA at -69 (score 4.4)
  recA (LGG_02643): DNA recombinase A
Operon srmB-lp_0307-lp_0306
  Site: CAGAATGTATGTTCTA at -55 (score 4.3)
  srmB (LGG_00328): DinG family ATP-dependent helicase
  lp_0307 (LGG_00327): Conserved hypothetical protein
  lp_0306 (LGG_00326): Conserved hypothetical protein
Operon uvrB-uvrA
  Site: GCGAAAGTATGTTCGC at -271 (score 5)
  uvrB (LGG_00923): Excinuclease ABC, subunit B
  uvrA (LGG_00924): Excinuclease ABC, subunit A
